Reaction: H2O + 1-Pyrroline-4-hydroxy-2-carboxylate <-> 2-Oxo-4-hydroxy-5-aminovalerate (SABIO-RK)